Organism: Homo sapiens

Regulation collected from pathway and interaction resources:
1. DAPK1 (Death-associated protein kinase 1) acts on [this gene product] [PhosphoSite, iPTMnet; PMID 18995835, 22771119]
2. DAPK3 (Death-associated protein kinase 3) inhibits (majority of sources) or activates [this gene product] [PhosphoSite, SIGNOR, SPIKE, iPTMnet, phosphoELM; PMID 18995835]
3. MYC (Myc proto-oncogene protein) induces transcription of [this gene product] [ENCODE-distal, HTRI, HTRIdb, DoRothEA confidence D; PMID 12695333]
4. Phosphorylation at Ser77 by DAPK3 [KEA, PhosphoSite, SIGNOR, phosphoELM; PMID 18995835]; DAPK1 [PhosphoSite]
5. Binding partners, no direction known: FBH1 [HPRD, SPIKE; PMID 16169070]; GOLM1 [HPRD, SPIKE; PMID 16169070]

Intercellular roles and location: intracellular

Target: RPL13A
Identifier: P40429
Protein name: Large ribosomal subunit protein uL13